Pathway figure: Epidermis model pathways
Paper: The C. elegans epidermis as a model skin. II: differentiation and physiological roles. Andrew D. Chisholm, et al. Wiley Interdiscip Rev Dev Biol. ;1(6):879-902. PMC3607645, F5
Automatic matches of the figure's words to Homo sapiens gene names (unchecked): OSR1, EGI, WNK1, DAPK1

Caption: (A) Pathways implicated in responses to infection by Drechmeria coniospora. Drechmeria spores adhere to the cuticle and extend hyphae that penetrate the epidermis . A signal transduction pathway involving PKC, the SARM ortholog TIR-1, and the p38 MAPK cascade is involved in upregulation of transcription of the nlp-class AMPs , . A G-protein coupled receptor may be involved early in recognition of damage, as the same pathway is activated by sterile wounding; conversely, the Tribbles-like kinase is required for the response to infection but not to wounding. The GATA factor ELT-3 appears to be permissive for nlp upregulation . Drechmeria infection also triggers transcription of caenacin AMPs; cnc induction is partly independent of the p38 MAPK cascade and involves a non-cell-autonomous TGFβ signal, possibly from neurons . (B) Epidermal wounding by microinjection needle or laser irradiation triggers expression of the NLP-type AMPs, via a pathway similar to that involved in Drechmeria responses, but does not induce the cnc genes . A Gαq-PLCβ-Ca2+signalling pαathway is involved in wound closure after puncture wounding ; DAPK-1 can negatively regulate both the innate immune response pathway and the wound closure pathway. (C) Infection by the bacterium M. nematophilum induces swelling of rectal epidermal cells. Genes required for bacterial adhesion are likely involved in biogenesis of the surface coat and/or epicuticle. M. nematophilum infection triggers expression of a variety of genes, some of which are involved in the epidermal swelling response . Swelling requires phospholipase C β (EGL-8) and the ERK MAPK cascade ; it is not known if all transcriptional responses are ERK-dependent. (D) Osmotic stress may be sensed by structures at cuticle furrows coupled to epidermal cell surface receptors. Epidermal responses to hyperosmotic shock include elevated transcription of gpdh-1 (leading to glycerol accumulation) and expression of a subset of AMPs .
